Reaction catalysed:
- 8-desmethylnovobiocic acid + S-adenosyl-L-methionine = novobiocic acid + S-adenosyl-L-homocysteine + H(+)
Rhea reactions: 8-desmethylnovobiocic acid + S-adenosyl-L-methionine = novobiocic acid + S-adenosyl-L-homocysteine + H(+) (RHEA:36651)
Pathways recorded on its proteins:
- Antibiotic biosynthesis; novobiocin biosynthesis (1)

Swiss-Prot proteins (1 in 1 organisms):
- Streptomyces niveus (Streptomyces spheroides): novO (Q9L9F3)

This is EC 2.1.1.284, 8-demethylnovobiocic acid C(8)-methyltransferase.
Class: Transferases (EC 2.-.-.-) > Transferring one-carbon groups (EC 2.1.-.-) > Methyltransferases (EC 2.1.1.-)
Comments:
- The enzyme is involved in the biosynthesis of the aminocoumarin antibiotic novobiocin.
